Ortholog: GDP-fucose transporter
KEGG ortholog K26223
Symbol: GFT1, GONST4

[Functional classification]
  KEGG Orthology (KO) > Brite Hierarchies > Protein families: signaling and cellular processes > Transporters
  Transporters > Other transporters > Electrochemical potential-driven transporters

[Genes in model organisms]
  Arabidopsis thaliana (thale cress): GONST4
  Oryza sativa japonica (Japanese rice): 4344918, 9268677

[Cross-references]
  GO: 0005457
  TC: 2.A.7.13

[References]
  Rautengarten C et al. The Arabidopsis Golgi-localized GDP-L-fucose transporter is required for plant development. Nat Commun 7:12119 (2016) PMID:27381418
